retinol dehydrogenase / 3alpha-hydroxysteroid dehydrogenase
KEGG ortholog K11149
Symbol: DHRS9
EC: 1.1.1.-

[Reactions catalysed]
  Retinol + NAD+ <=> Retinal + NADH + H+ (R02124)
  Androstan-3alpha,17beta-diol + NAD+ <=> Dihydrotestosterone + NADH + H+ (R04330)
  Androsterone + NAD+ <=> 5alpha-Androstane-3,17-dione + NADH + H+ (R02476)

[Pathways]
  Steroid hormone biosynthesis (map00140)
  Retinol metabolism (map00830)
  Metabolic pathways (map01100)

[Genes in model organisms]
  Homo sapiens (human): DHRS9
  Mus musculus (house mouse): Dhrs9
  Rattus norvegicus (rat): Dhrs9

[References]
  Rexer BN and Ong DE. A novel short-chain alcohol dehydrogenase from rats with retinol dehydrogenase activity, cyclically expressed in uterine epithelium. Biol Reprod 67:1555-64 (2002) doi:10.1095/biolreprod.102.007021
